# Probable imidazolonepropionase (gene AMDHD1, UniProt A5PJV3, BMDBP00578)

Organism: Bos taurus
Type: enzyme
EC: 3.5.2.7
General function: Secondary metabolites biosynthesis, transport and catabolism

## Reactions
4-Imidazolone-5-propionic acid + Water => Formiminoglutamic acid

## Associated metabolites
Iron; Formiminoglutamic acid

## Pathways
Amino-acid degradation; Histidine Metabolism (SMP0087219); L-histidine degradation into L-glutamate; N-formimidoyl-L-glutamate from L-histidine: step 3/3